Type: synthetic organic

Targets:
1. GLP-1 receptor [GLP1R] (agonist; pEC50 7.6; human; PMID 40257122)
2. GLP-1 receptor [GLP1R] (agonist; pKi 6.4; human; PMID 35647711)
3. Kv11.1 [KCNH2] (inhibitor, inhibition; pIC50 5.0; human; PMID 40257122)

Ligand: danuglipron